Thermodynamics of the reactions of inosine triphosphate pyrophosphohydrolase (EC 3.6.1.a), NIST TECRDB

ITP(aq) + H2O(l) = IMP(aq) + pyrophosphate(aq)
  79VAN Method: radioactivity.
  - K' 38000, T 303.15 K, pH 8.5, rating C